EC 3.5.4.25, GTP cyclohydrolase II (SABIO-RK enzyme)
Other names: GTP 7,8-8,9-dihydrolase (diphosphate-forming); guanosine triphosphate cyclohydrolase II; GTP-8-formylhydrolase
Class: Hydrolases > Acting on carbon-nitrogen bonds, other than peptide bonds > In cyclic amidines

Reactions measured:
- 3 H2O + GTP <-> Diphosphate + Formate + 2,5-Diamino-6-hydroxy-4-(5'-phosphoribosylamino)-pyrimidine
- H2O + GTP <-> Diphosphate + GMP
- 2 H2O + Formamidopyrimidine nucleoside triphosphate <-> Diphosphate + Formate + 2,5-Diamino-6-hydroxy-4-(5'-phosphoribosylamino)-pyrimidine